One subsystem of Ankrah2021 - Genome scale metabolic model of Drosophila gut microbe Acetobacter pomorum (BioModels MODEL2002040003), a genome-scale metabolic model of Acetobacter pomorum: 4 reactions and 6 genes.

- ATP + UMP <-> ADP + UDP in the cytoplasm. UMP kinase (EC 2.7.4.14), encoded by ApDm4_2669 or ApDm4_0884 or ApDm4_2630.
- ATP + UDP <-> ADP + UTP in the cytoplasm. Nucleoside-diphosphate kinase (ATP:UDP) (EC 2.7.4.6), encoded by ApDm4_1049.
- ATP + Ammonium + UTP <-> ADP + CTP + 2 H+ + Phosphate in the cytoplasm. CTP synthase  NH3 (EC 6.3.4.2), encoded by ApDm4_0589 or ApDm4_0262.
- ATP + L-Glutamine + H2O + UTP -> ADP + CTP + L-Glutamate + 2 H+ + Phosphate in the cytoplasm. CTP synthase (glutamine) (EC 6.3.4.2), encoded by ApDm4_0589 or ApDm4_0262.

Subsystem: Pyrimidine metabolism (UTP and CTP de novo biosynthesis)